Reaction: NADP(+) (MNXM5) + 5-Oxoavermectin "1a" aglycone (MNXM6934) + H2O (WATER) = 6,8a-Seco-6,8a-deoxy-5-oxoavermectin ''1a'' aglycone (MNXM6943) + O2 (MNXM735438) + NADPH (MNXM738702)
Not balanced or not checked.

The same reaction in each source database:
- KEGG: 6,8a-Seco-6,8a-deoxy-5-oxoavermectin ''1a'' aglycone + NADPH + Oxygen <=> 5-Oxoavermectin ''1a'' aglycone + NADP+ + H2O
- ModelSEED: NADPH + O2 + 6,8a-Seco-6,8a-deoxy-5-oxoavermectin ''1a'' aglycone = H2O + NADP + H+ + 5-Oxoavermectin ''1a'' aglycone

Names: R06467
EC numbers: 1.14.-.-
Source identifiers: KEGG R06467, ModelSEED rxn04328
MetaNetX MNXR110272
